YWHAH, tyrosine 3-monooxygenase/tryptophan 5-monooxygenase activation protein, eta polypeptide (Macaca mulatta)

Lipid-related gene in the LIPID MAPS Proteome Database (LMP015021). Gene ID 717016. UniProt F6RIX6.

Alternate names: 14-3-3 protein eta;
Map Location: chromosome:10
Similarity: Belongs to the 14-3-3 family.
KEGG pathways: Cell cycle; Epstein-Barr virus infection; Hippo signaling pathway; Oocyte meiosis; PI3K-Akt signaling pathway; Viral carcinogenesis
GO function: sodium channel regulator activity (IEA)
GO process: glucocorticoid catabolic process (IEA); glucocorticoid receptor signaling pathway (IEA); intracellular protein transport (IEA); membrane depolarization during action potential (IEA); negative regulation of dendrite morphogenesis (IEA); positive regulation of transcription, DNA-templated (IEA); regulation of sodium ion transmembrane transporter activity (IEA); substantia nigra development (IEA)
GO component: cytoplasm (IEA); extracellular vesicular exosome (IEA); plasma membrane (IEA)
Domains: 14-3-3 protein; 14-3-3 protein, conserved site; 14-3-3_domain